A biosynthetic gene cluster
Organism: Aspergillus flavus NRRL3357 (NCBI taxon 332952)
Biosynthetic class: terpene; NRPS, Type I
Locus: CP059868.1, positions 3943530-3965100. Evidence linking the locus to the compound: Heterologous expression
Annotation: completeness unknown, quality questionable.

Genes, in cluster order
G4B84_005461 (QMW30126.1; 849 aa, - strand): hypothetical protein
G4B84_005462 (QMW30127.1; 312 aa, + strand): hypothetical protein. predicted role: other
G4B84_005463 (QMW30128.1; 1019 aa, - strand): hypothetical protein. predicted role: biosynthetic, additional; domains p450
G4B84_005464 (QMW30129.1; 390 aa, + strand): hypothetical protein. predicted role: biosynthetic; domains TRI5
G4B84_005465 (QMW30130.1; 362 aa, - strand): hypothetical protein
G4B84_005466 (QMW30131.1; 364 aa, - strand): hypothetical protein. predicted role: biosynthetic, additional; domains Orn_Arg_deC_N, Orn_DAP_Arg_deC
G4B84_005467 (QMW30132.1; 178 aa, + strand): hypothetical protein
G4B84_005468 (QMW30133.1; 1071 aa, + strand): hypothetical protein. predicted role: biosynthetic; domain order AMP-binding - PCP - Cglyc

Assembly line
Module Unk01 on G4B84_005468 (NRPS type1): adenylation selecting 5,5-dimethylpipecolic acid [Structure-based inference; NMR]

References: PMID 31885262

This cluster makes flavunoidine (MIBiG BGC0002248).

Compounds
flavunoidine: SMILES C[C@@H]1CC[C@@H]2[C@]3(C)OC4(C)CC(OC(=O)[C@@H]5CCC(C)(C)CN5)[C@@]21C[C@@H]4[C@@H]3NCCCCCN(C)C; database ids npatlas:NPA033042